AKR1D1
Organism: Homo sapiens
Protein name: Aldo-keto reductase family 1 member D1

Receptors in cell-cell communication lists:
AR (Androgen receptor): listed by OmniPath ligrecextra